Text mining of the figure suggests these Homo sapiens genes: PTEN, MTOR, TGFA, EGFR, ERBB2, EGF, KITLG, GRB2, FLT3LG, FLT3, HGF, CCND1, CDK4

Caption: Pathways associated with O-GlcNAcylation, thrombosis, inflammation, and cancer. Abbreviations: TGFα, transforming growth factor alpha; EGF, epidermal growth factor; PDGF, platelet-derived growth factor subunit A; IGF, insulin-like growth factor; KITLG, KIT ligand; FLT3LG, fms-related tyrosine kinase 3 ligand; HGF, hepatocyte growth factor; FGF, fibroblast growth factor 1; EGFR, epidermal growth factor receptor; ERBB2, receptor tyrosine protein kinase erbB-2; PDGFR, platelet-derived growth factor receptor alpha; IGFR, insulin-like growth factor 1 receptor; C-KIT, proto-oncogene tyrosine protein kinase Kit; FLT3, fms-related tyrosine kinase 3; MET, proto-oncogene tyrosine protein kinase Met; FGFR, fibroblast growth factor receptor 1; Grb2, growth factor receptor-bound protein 2; Sos, son of sevenless; Ras, GTPase Ras; Raf, A-Raf proto-oncogene serine/threonine protein kinase; MEK or MAP2K1, mitogen-activated protein kinase kinase 1; ERK, mitogen-activated protein kinase 1/3; c-Myc, Myc proto-oncogene protein; c-Fos, proto-oncogene protein c-fos; c-Jun, transcription factor AP-1; VEGF, vascular endothelial growth factor; MMPs, matrix metalloproteinases (interstitial collagenase); IL-8, interleukin 8; CyclinD1, G1/S-specific cyclin-D1; CDK4, cyclin-dependent kinase 4; PLCγ, phosphatidylinositol phospholipase C, gamma-1; DAG, diacylglycerol; IP3, inositol 1,4,5-trisphosphate; Ca2+, calcium 2+; PKC, classical protein kinase C; CAM, calmodulin; CAMK, calcium/calmodulin-dependent protein kinase (CaM kinase) II; Elk, ETS domain-containing protein Elk-1; PTEN, phosphatidylinositol-3,4,5-trisphosphate 3-phosphatase and dual-specificity protein phosphatase PTEN; PI3K, phosphatidylinositol-4,5-bisphosphate 3-kinase catalytic subunit alpha/beta/delta; Akt, RAC serine/threonine protein kinase; mTOR, serine/threonine protein kinase mTOR; S6K, ribosomal protein S6 kinase beta; IKK, inhibitor of nuclear factor kappa-B kinase; Iκβα, NF-kappa-B inhibitor alpha; NFκβ, nuclear factor NF-kappa-B p105 subunit; COX-2, prostaglandin endoperoxide synthase 2; iNOS, nitric oxide synthase, inducible
Paper: O-GlcNAcylation: Crosstalk between Hemostasis, Inflammation, and Cancer. Itzel Patricia Vásquez Martínez, et al. Int J Mol Sci. 2024 Sep;25(18). PMC11432004, F3
Pathway figure: Pathways associated with O-GlcNAcylation, thrombosis, inflammation, and cancer
